A KEGG ortholog group

Functional classification
- KEGG Orthology (KO) > Brite Hierarchies > Protein families: signaling and cellular processes > Glycosylphosphatidylinositol (GPI)-anchored proteins
- Enzymes > 3. Hydrolases > 3.2  Glycosylases > 3.2.1  Glycosidases, i.e. enzymes that hydrolyse O- and S-glycosyl compounds > 3.2.1.101  this ortholog
- Glycosylphosphatidylinositol (GPI)-anchored proteins > Enzymes

This ortholog is mannan endo-1,6-alpha-mannosidase.
KEGG ortholog K08257
EC: 3.2.1.101

Genes in model organisms
- Saccharomyces cerevisiae (budding yeast): DCW1, DFG5
- Schizosaccharomyces pombe (fission yeast): dcw1, dfg502, dfg501

Cross-references
- GO: 0008496
- CAZy: GH76

References
- Kitagaki H et al. Two homologous genes, DCW1 (YKL046c) and DFG5, are essential for cell growth and encode glycosylphosphatidylinositol (GPI)-anchored membrane proteins required for cell wall biogenesis in Saccharomyces cerevisiae. Mol Microbiol 46:1011-22 (2002) PMID:12421307
